MNXR194252: reaction in the MetaNetX namespace

Reaction: nicotinyl-CoA (MNXM1114837) + diphosphate (MNXM11) + AMP (MNXM728294) = nicotinate (MNXM274) + ATP (MNXM3) + CoA (MNXM727276)
Mass and charge balanced.
Compounds:
- nicotinyl-CoA (MNXM1114837; chebi:149703), C27H35N8O17P3S, charge -4, SMILES CC(C)(COP(=O)([O-])OP(=O)([O-])OC[C@H]1O[C@@H](N2C=NC3=C2N=CN=C3N)[C@H](O)[C@@H]1OP(=O)([O-])[O-])[C@@H](O)C(=O)NCCC(=O)NCCSC(=O)C1=CN=CC=C1
- diphosphate (MNXM11; chebi:33019), HO7P2, charge -3, SMILES [H]OP(=O)([O-])OP(=O)([O-])[O-]
- AMP (MNXM728294; chebi:456215), C10H12N5O7P, charge -2, SMILES NC1=NC=NC2=C1N=CN2[C@@H]1O[C@H](COP(=O)([O-])[O-])[C@@H](O)[C@H]1O
- nicotinate (MNXM274; chebi:32544), C6H4NO2, charge -1, SMILES O=C([O-])C1=CN=CC=C1
- ATP (MNXM3; chebi:30616), C10H12N5O13P3, charge -4, SMILES NC1=NC=NC2=C1N=CN2[C@@H]1O[C@H](COP(=O)([O-])OP(=O)([O-])OP(=O)([O-])[O-])[C@@H](O)[C@H]1O
- CoA (MNXM727276; chebi:57287), C21H32N7O16P3S, charge -4, SMILES CC(C)(COP(=O)([O-])OP(=O)([O-])OC[C@H]1O[C@@H](N2C=NC3=C2N=CN=C3N)[C@H](O)[C@@H]1OP(=O)([O-])[O-])[C@@H](O)C(=O)NCCC(=O)NCCS

The same reaction in each source database:
- Rhea 64332: nicotinate + ATP + CoA = nicotinyl-CoA + AMP + diphosphate
